DLD
Organism: Homo sapiens

Complexes listed under this subunit:
1. DLD, GLDC, AMT [KEGG-MEDICUS]
2. DLD x4, DBT x2 [PDB; PDB:3rnm]
3. OGDC: DLD, DLST, OGDH, OGDHL [SIGNOR]
4. PDHX x5, DLD x10 [PDB; PDB:2f5z, PDB:1zy8]
5. PDH: PDHX, PDHA1, DLD, DLAT, PDHB, PDHA2 [SIGNOR]
6. HT_SC_Cluster71: DLD, DLST, OGDH, DHTKD1, MSTO1, OGDHL [Compleat]
7. Pyruvate dehydrogenase complex: PDHA1, DLD [Compleat; PMID 14638692]
8. Glycine cleavage system: DLD, GLDC, GCSH, AMT [Compleat, SIGNOR; PMID 10187845]
9. DLD x8 [PDB; PDB:6i4t, PDB:6hg8, PDB:6i4z, PDB:6i4s, PDB:1zmc, PDB:1zmd, PDB:6i4u, PDB:7zyt]
10. mitochondrial oxoglutarate dehydrogenase complex: DLD, DLST, OGDH, DHTKD1, OGDHL [Compleat; PMID 2072900]
11. Mitochondrial 2-oxoglutarate dehydrogenase complex: DLD x12, DLST x24, KGD4 x6, OGDH x16 [ComplexPortal; PMID 36854377, 14755292, 25210035]
12. mitochondrial pyruvate dehydrogenase complex: PDHX, BCKDK, PDHA1, DLD, DLAT, PDHB, BCKDHA, PDHA2, PDK3, PDP1, PDP2 [Compleat; PMID 16643908]
13. Mitochondrial pyruvate dehydrogenase complex, testis-specific variant: PDHX, DLD, DLAT, PDHB, PDHA2 [ComplexPortal; PMID 16436377, 24534072, 19240034, 14755292, 19081061, 29608861; PDB:2f5z, PDB:1ZY8]
14. Mitochondrial 2-oxoisovalerate dehydrogenase complex: DLD, DBT, BCKDHA, BCKDHB [ComplexPortal; PMID 10745006, 14755292, 3593587, 17329260; PDB:2bff, PDB:1ols, PDB:2bfe, PDB:2beu, PDB:2bfc, PDB:1x7w, PDB:1x80, PDB:1dtw]
15. Mitochondrial pyruvate dehydrogenase complex, somatic variant: PDHX, PDHA1, DLD, DLAT, PDHB [ComplexPortal; PMID 24534072, 19240034, 14755292, 19081061, 29608861; PDB:3EXE, PDB:1NI4, PDB:2f5z, PDB:3EXF, PDB:3EXG, PDB:3EXI, PDB:2OZL, PDB:1ZY8]